Hippo Pathway and YAP Signaling Alterations in Squamous Cancer of the Head and Neck
Hippo Pathway and YAP Signaling Alterations in Squamous Cancer of the Head and Neck. Karla Santos-de-Frutos, et al. J Clin Med. 2019 Dec;8(12):2131. PMC6947155, Figure 2

Schematic representation showing the potential molecular mechanisms involved in tumor development in the context of FAT1 (FAT atypical cadherin 1) functional loss, EGFR (epidermal growth factor receptor) amplification or PIK3CA (phosphatidylinositide 3-kinase catalytic subunit alpha) overexpression in head and neck squamous cell carcinomas (HNSCCs). Note that PIK3CA codes for the catalytic subunit of PI3K (phosphatidylinositide 3-kinase). In non-tumor cells, in the presence of low levels of EGFR and normal PIK3CA expression, PDK1 (phosphoinositide-dependent kinase 1) forms a complex with the Hippo signaling core complex promoting YAP phosphorylation. Similarly, FAT1 acts as a scaffold for Hippo kinases, thus favoring their activation. In a tumor cell, the absence of FAT1 or the presence of high levels of EGFR and increased PI3K activity, which recruits PDK1 to the cell membrane, dismantles the Hippo core complex leading to YAP dephosphorylation and its translocation to the nucleus. RTKs: receptor tyrosine kinases.

Candidate Homo sapiens genes, from OCR of the figure and alias matching: EGFR, FAT1, PDK1, MST1, LATS1, LATS2
